Fatty acid biosynthesis in Limosilactobacillus reuteri (strain DSM 20016) (Lactobacillus reuteri)

Class: Lipid metabolism

Member: Beta-ketoacyl-[acyl-carrier-protein] synthase III, gene fabH (Lreu_0991), UniProt A5VK78, EC 2.3.1.180
  malonyl-[ACP] + acetyl-CoA + H(+) = 3-oxobutanoyl-[ACP] + CO2 + CoA [RHEA:12080]
  Location: Cytoplasm
  Function: Catalyzes the condensation reaction of fatty acid synthesis by the addition to an acyl acceptor of two carbons from malonyl-ACP. Catalyzes the first condensation reaction which initiates fatty acid synthesis and may therefore play a role in governing the total rate of fatty acid production. Possesses both acetoacetyl-ACP synthase and acetyl transacylase activities. Its substrate specificity determines the biosynthesis of branched-chain and/or straight-chain of fatty acids.
  Evidence for the pathway: by sequence model
